Complex: DDX3-IKBKE-IRF3 complex
Species: Homo sapiens
Database: CORUM
Description: DDX3 acts as a downstream scaffolding adaptor that links IKKepsilon and IRF3.
Synonyms: DDX3-IKKepsilon-IRF3 complex
Functions: pattern recognition receptor signaling pathway; positive regulation of type I interferon production; regulation of interferon-beta production; RIG-I signaling pathway; innate immune response; defense response to virus
Cell line: A549 cells, stimulated with Sendai virus
Purification: anti tag coimmunoprecipitation
Reference: PMID 23478265

Subunits (3):
- DDX3X (DEAD-box helicase 3 X-linked): ATP-dependent RNA helicase DDX3X
- IKBKE (inhibitor of nuclear factor kappa B kinase subunit epsilon): Inhibitor of nuclear factor kappa-B kinase subunit epsilon
- IRF3 (interferon regulatory factor 3): Interferon regulatory factor 3
